2-deoxy-D-ribose 1-phosphate degradation in Photobacterium profundum (strain SS9)

Class: Carbohydrate degradation

Sub-pathway: D-glyceraldehyde 3-phosphate and acetaldehyde from 2-deoxy-alpha-D-ribose 1-phosphate
Step 1 of 2: Phosphopentomutase, gene deoB (PBPRA0632), UniProt Q6LUH2, EC 5.4.2.7
  2-deoxy-alpha-D-ribose 1-phosphate = 2-deoxy-D-ribose 5-phosphate [RHEA:27658]
  alpha-D-ribose 1-phosphate = D-ribose 5-phosphate [RHEA:18793]
  Cofactors: Mn(2+)
  Location: Cytoplasm
  Evidence for the pathway: by sequence model
Step 2 of 2: Deoxyribose-phosphate aldolase, gene deoC (PBPRA0630), UniProt Q6LUH4, EC 4.1.2.4
  2-deoxy-D-ribose 5-phosphate = D-glyceraldehyde 3-phosphate + acetaldehyde [RHEA:12821]
  Location: Cytoplasm
  Function: Catalyzes a reversible aldol reaction between acetaldehyde and D-glyceraldehyde 3-phosphate to generate 2-deoxy-D-ribose 5-phosphate.
  Evidence for the pathway: by sequence model
